Subunit: AKAP13
Organism: Homo sapiens

Complexes listed under this subunit:
- AKAP13 x2 [PDB; PDB:4d0o]